Enzyme: nepenthesin
EC 3.4.23.12
Class: Hydrolases > Acting on peptide bonds (peptidases) > Aspartic endopeptidases
Also called: Nepenthes aspartic proteinase; Nepenthes acid proteinase; nepenthacin; nepenthasin; aspartyl endopeptidase

## Reaction
  Similar to pepsin, but also cleaves on either side of Asp and at Lys!Arg

## Comment
  From the insectivorous plants Nepenthes spp. (secretions) and Drosera peltata (ground-up leaves). Aspartic endopeptidases are probably present in many other plants, including Lotus [3] and sorghum [2]. In peptidase family A1 (pepsin A family)

## History
  EC 3.4.23.12 created 1972 as EC 3.4.99.4, transferred 1978 to EC 3.4.23.12, modified 1981

## References
  Amagase S et al. Acid protease in Nepenthes. II. Study on the specificity of nepenthesin. J Biochem (Tokyo) 66:431-9 (1969) PMID:5354017
  Garg GK and Virupaksha TK. Acid protease from germinated sorghum. 2. Substrate specificity with synthetic peptides and ribonuclease A. Eur J Biochem 17:13-8 (1970) PMID:5486576
  Shinano S and Fukushima K. Studies on lotus seed protease. Part III. Some physicochemical and enzymic properties. Agric Biol Chem 35:1488-1494 (1971)
  Amagase S. Digestive enzymes in insectivorous plants. 3. Acid proteases in the genus Nepenthes and Drosera peltata. J Biochem (Tokyo) 72:73-81 (1972) PMID:5069751
  Takahashi K et al. Specific inhibition of acid proteases from brain, kidney, skeletal muscle, and insectivorous plants by diazoacetyl-DL-norleucine methyl ester and by pepstatin. J Biochem (Tokyo) 76:897-9 (1974) PMID:4436292
  Coiras M et al. Modifications in the human T cell proteome induced by intracellular HIV-1 Tat protein expression. Proteomics 6 Suppl 1:S63-73 (2006) PMID:16526095
